Curated chemical-gene interactions, Comparative Toxicogenomics Database
Organism: Rattus norvegicus

Interactions in context:
- GSTT2 protein results in increased metabolism of the compound (PMID 17011574)

Compound: 7-amino-4-chloromethylcoumarin (MeSH C453681)
